MNXR157491: reaction in the MetaNetX namespace

Reaction: 1-acyl-sn-glycerol 3-phosphate + CoA = acetyl-CoA + sn-glycerol 3-phosphate
Not balanced or not checked.
Compounds:
- 1-acyl-sn-glycerol 3-phosphate (MNXM1092527; biggM:aglp)
- CoA (MNXM727276; chebi:57287), C21H32N7O16P3S, charge -4, SMILES CC(C)(COP(=O)([O-])OP(=O)([O-])OC[C@H]1O[C@@H](N2C=NC3=C2N=CN=C3N)[C@H](O)[C@@H]1OP(=O)([O-])[O-])[C@@H](O)C(=O)NCCC(=O)NCCS
- acetyl-CoA (MNXM1104266; chebi:57288), C23H34N7O17P3S, charge -4, SMILES CC(=O)SCCNC(=O)CCNC(=O)[C@H](O)C(C)(C)COP(=O)([O-])OP(=O)([O-])OC[C@H]1O[C@@H](N2C=NC3=C2N=CN=C3N)[C@H](O)[C@@H]1OP(=O)([O-])[O-]
- sn-glycerol 3-phosphate (MNXM66; chebi:57597), C3H7O6P, charge -2, SMILES O=P([O-])([O-])OC[C@H](O)CO

The same reaction in each source database:
- BiGG G3PA: Coenzyme A + 1-acyl-sn-glycerol 3-phosphate = Acetyl-CoA + Glycerol 3-phosphate
